Streptomycin biosynthesis in Escherichia coli
Subsystem of Escherichia coli str. B substr. BL21(DE3) (BioModels MODEL2408040002), a genome-scale metabolic model of Escherichia coli. It holds 5 reactions and 9 genes.
The model assigns no subsystems; reactions are grouped by the KEGG pathway of their KEGG reaction, so a group may be only a fragment of its pathway.

1. Glucose-1-phosphate thymidylyltransferase, EC 2.7.7.24
   DTTP + D-Glucose 1-phosphate + H+ -> DTDPglucose + Diphosphate  (cytosol)
   Genes: rfbA or rffH

2. DTDPglucose 4,6-dehydratase, EC 4.2.1.46
   DTDPglucose -> DTDP-4-dehydro-6-deoxy-D-glucose + H2O  (cytosol)
   Genes: rffG or rfbB

3. DTDP-4-dehydrorhamnose reductase, EC 1.1.1.133
   DTDP-4-dehydro-6-deoxy-L-mannose + H+ + NADPH -> DTDP-L-rhamnose + NADP+  (cytosol)
   Genes: rfbD

4. Phosphoglucomutase, EC 5.4.2.2, 5.4.2.5, 5.4.2.8
   D-Glucose 1-phosphate <-> D-Glucose 6-phosphate  (cytosol)
   Genes: pgm or yqaB or ycjU

5. Hexokinase (D-glucose:ATP), EC 2.7.1.1, 2.7.1.2
   ATP + D-Glucose -> ADP + D-Glucose 6-phosphate + H+  (cytosol)
   Genes: glk